MNXR169323: (-)-4'-demethyl-deoxypodophyllotoxin 4-hydroxylase

Reaction: reduced [NADPH--hemoprotein reductase] + (-)-4'-desmethyl-deoxypodophyllotoxin + O2 = oxidized [NADPH--hemoprotein reductase] + 4'-demethylepipodophyllotoxin + H2O
Not balanced or not checked.
EC numbers: 1.14.14.132 ((-)-4'-demethyl-deoxypodophyllotoxin 4-hydroxylase)

The same reaction in each source database:
- Rhea 49032: (-)-4'-desmethyl-deoxypodophyllotoxin + reduced [NADPH--hemoprotein reductase] + O2 = 4'-demethylepipodophyllotoxin + oxidized [NADPH--hemoprotein reductase] + H2O + H(+)
